Neuronal CB signaling
The Structure–Function Relationships of Classical Cannabinoids: CB1/CB2 Modulation. Eric W. Bow, et al. Perspect Medicin Chem. 2016;8:17-39. PMC4927043, F3

Neuronal CB signaling. Activation of a CB receptor with an agonist causes several downstream effects: inhibition of adenylcyclase and inwardly rectifying calcium channels, and activation of potassium channels as well as the mitogen-activated protein kinase pathway. Activation of MAPK modulates gene expression, depending on downstream signaling, cell types, etc. Gene expression can also be modulate as a downstream effect of adenylyl cyclase inhibition through the activation of protein kinase A.Abbreviations: MAPK, mitogen-activated protein kinases; AC, adenylyl cyclase; cAMP, cyclic adenosine monophosphate; PKA, protein kinase A.Note: Reprinted by permission from Macmillan Publishers Ltd: Nature Reviews Drug Discovery, copyright 2004.

Candidate Homo sapiens genes, from OCR of the figure and alias matching: ADCY9, ADCY7, ADCY8, MAPK9, PRKACB, PRKACG, MAPK11, PRKACA, PRKAR1B, PRKAR2A, ADCY3, ADCY5, MAPK14, MAPK10, ADCY4, ADCY10, ADCY6, ADCY1, ADCY2, PRKAR2B, PRKAR1A, MAPK8, MAPK1, MAPK13, MAPK12, MAPK3
